Curated chemical-gene interactions, Comparative Toxicogenomics Database
Organism: Mus musculus

Effects on cell and tissue processes:
- the compound results in increased cell death, in Breast, Cell Line, Tumor (PMID 28359723)

Compound: demethoxyfumitremorgin C (MeSH C100698)
